Curated chemical-gene interactions, Comparative Toxicogenomics Database
Organism: Rattus norvegicus

Interactions in context:
- [the compound co-treated with triethylene glycol dimethacrylate] results in increased expression of TNF mRNA (PMID 17140868)

Compound: Bisphenol A-Glycidyl Methacrylate (MeSH D017438)
